ENPP7, ectonucleotide pyrophosphatase/phosphodiesterase 7 (Homo sapiens)

Lipid-related gene in the LIPID MAPS Proteome Database (LMP002902). Gene ID 339221. UniProt Q6UWV6.

Synonyms: ALK-SMase; E-NPP 7; NPP-7; NPP7
Map Location: 17q25.3
EC Number: 3.1.4.12
Catalytic Activity: Sphingomyelin + H(2)O = N-acylsphingosine + phosphocholine.
Enzyme Regulation: Inhibited in a dose dependent manner by ATP, imidazole, orthovanadate and zinc ion. Not inhibited by ADP, AMP and EDTA.
Function: Converts sphingomyelin to ceramide. Also has phospholipase C activity toward palmitoyl lyso-phosphocholine. Does not appear to have nucleotide pyrophosphatase activity.
Ptm: N-glycosylated; required for activity and transport to the plasma membrane. {ECO
Similarity: Belongs to the nucleotide pyrophosphatase/phosphodiesterase family.
Subcellular Location: Membrane {ECO
Tissue Specificity: Detected in the colon (at protein level). Expressed in the duodenum, jejunum and liver and at low levels in the ileum. Expression was very low in the esophagus, stomach and colon.
KEGG pathways: Metabolic pathways; Sphingolipid metabolism
BioCyc pathways: sphingomyelin metabolism
Reactome pathways: Glycosphingolipid metabolism
GO function: sphingomyelin phosphodiesterase activity (IDA)
GO process: glycosphingolipid metabolic process (TAS); negative regulation of cell proliferation (IDA); negative regulation of DNA replication (IDA); small molecule metabolic process (TAS); sphingolipid metabolic process (TAS); sphingomyelin metabolic process (IDA)
GO component: Golgi apparatus (IDA); integral component of membrane (IEA); membrane (NAS); microvillus (IDA); plasma membrane (TAS)
Domains: Alkaline phosphatase-like, alpha/beta/alpha; Alkaline-phosphatase-like, core domain; Ectonucleotide pyrophosphatase/phosphodiesterase family; Type I phosphodiesterase/nucleotide pyrophosphatase/phosphate transferase